# 5-HT5A receptor
Class: G protein-coupled receptor
Family: 5-Hydroxytryptamine receptors
Genes: human HTR5A; mouse Htr5a; rat Htr5a

Ligands:
- Endogenous: 5-hydroxytryptamine (agonist, full agonist; pKi 6.7-6.9; human; PMID 7988681, 11343685)
- Endogenous: 5-hydroxytryptamine (agonist, full agonist; pKi 6.0-6.6; mouse; PMID 8450829, 11343685, 8549774)
- Endogenous: 5-hydroxytryptamine (agonist, full agonist; pKi 6.6; rat; PMID 7682702)
- Approved drug: sumatriptan (agonist, full agonist; pKi 5.3; human; PMID 7988681, 11343685)
- Approved drug: sumatriptan (agonist, full agonist; pKi 4.8; mouse; PMID 8450829, 11343685)
- Approved drug: clozapine (antagonist; pKi 5.3; mouse; PMID 11343685)
- Approved drug: clozapine (antagonist; pKi 6.0-6.5; human; PMID 7988681, 11343685)
- Approved drug: ergotamine (antagonist; pKi 8.0-8.7; human; PMID 7988681, 11343685)
- Approved drug: ergotamine (antagonist; pKi 8.2; rat; PMID 7682702)
- Approved drug: ergotamine (antagonist; pKi 7.4-8.4; mouse; PMID 8450829, 11343685, 8549774)
- Approved drug: ketanserin (antagonist; pKi 4.7; human; PMID 7988681)
- Approved drug: methysergide (antagonist; pKi 6.3-7.2; mouse; PMID 8450829, 8549774)
- Approved drug: methysergide (antagonist; pKi 7.0; human; PMID 7988681)
- Approved drug: methysergide (antagonist; pKi 6.7; rat; PMID 7682702)
- Approved drug: vortioxetine (antagonist, non-selective; pKi 6.7; human; PMID 21486038)
- Approved drug: yohimbine (antagonist; pKi 4.9-6.0; mouse; PMID 8450829, 8549774)
- Approved drug: yohimbine (antagonist; pKi 5.3; human; PMID 7988681)
- 5-CT (agonist, full agonist; pKi 7.9; rat; PMID 7682702)
- 5-CT (agonist, full agonist; pKi 7.3-7.8; mouse; PMID 8450829, 11343685, 8549774)
- 5-CT (agonist, full agonist; pKi 7.6-7.7; human; PMID 7988681, 11343685)
- 8-OH-DPAT (agonist, full agonist; pKi 5.6-5.7; human; PMID 7988681, 11343685)
- 8-OH-DPAT (agonist, full agonist; pKi 5.9; mouse; PMID 8450829, 11343685)
- EMDT (agonist, full agonist; pKi 5.3; human; PMID 10715164)
- RU 24969 (agonist, full agonist; pKi 6.0; human; PMID 7988681)
- RU 24969 (agonist, full agonist; pKi 6.5; mouse; PMID 8450829)
- TFMPP (agonist, full agonist; pKi 5.6; mouse; PMID 8450829)
- [125I]LSD (agonist, full agonist; pKd 9.7; human; PMID 11343685)
- [3H]5-CT (agonist, full agonist; pKd 8.6; human; PMID 11343685)
- donitriptan (agonist, full agonist; pKi 6.1; human; PMID 10381763)
- lysergic acid (agonist, full agonist; pKi 5.7; mouse; PMID 8549774)
- MPDT (antagonist; pKi 5.3; human; PMID 10715164)
- SB 699551 (antagonist, selective; pKi 8.2; human; PMID 16002289)
- bufotenine (antagonist; pKi 5.3-6.0; mouse; PMID 8450829, 8549774)
- metergoline (antagonist; pKi 6.2; human; PMID 7988681)
- methiothepin (antagonist; pKi 7.0; mouse; PMID 8450829, 11343685)
- methiothepin (antagonist; pKi 7.5; rat; PMID 7682702)
- methiothepin (antagonist; pKi 8.5-8.9; human; PMID 7988681, 11343685)
- propranolol (antagonist; pKi 5.1; human; PMID 7988681)
- ritanserin (antagonist; pKi 7.4; mouse; PMID 11343685)
- ritanserin (antagonist; pKi 7.6; human; PMID 11343685)